Compound: Gibberellin A1
KEGG compound C00859
Also called: Gibberellin 1

## Properties
  Formula: C19H24O6
  Exact mass: 348.1573
  Mol weight: 348.39

## Reactions
  Gibberellin A1 + 2-Oxoglutarate + Oxygen <=> Gibberellin A8 + Succinate + CO2 (R03008, EC 1.14.11.13)
  Gibberellin A20 + 2-Oxoglutarate + Oxygen <=> Gibberellin A1 + Succinate + CO2 (R03009, EC 1.14.11.15)
  Gibberellin A4 <=> Gibberellin A1 (R06619)

## Pathways
  Diterpenoid biosynthesis (map00904)
  Biosynthesis of terpenoids and steroids (map01062)
  Biosynthesis of plant hormones (map01070)
  Metabolic pathways (map01100)
  Biosynthesis of secondary metabolites (map01110)
  Plant hormone signal transduction (map04075)

## Modules
  Gibberellin A4/A1 biosynthesis, GA12/GA53 => GA4/GA1 (M00928)
  Gibberellin A1 biosynthesis, GGPP => GA1 (M00929)

## Classification
  Lipids > PR  Prenol lipids > PR01 Isoprenoids > PR0104 C20 isoprenoids (diterpenes) > PR010417 Gibberellins
  Phytochemical compounds > Terpenoids > Diterpenoids (C20) > Gibberellins
  Secondary metabolites in pathway maps [br08011.html] > Biosynthetic pathways and modules of secondary metabolites

## Cross-references
  CAS: 545-97-1
  PubChem: 4116
  ChEBI: 27717
  LIPIDMAPS: LMPR0104170001
  KNApSAcK: C00000001
  NIKKAJI: J4.738D
